MNXR142082: N,N-dimethyl-1,4-phenylenediamine, aniline:NADP+ oxidoreductase

Reaction: para-(Dimethylamino)azobenzene + NADPH = N,N-dimethyl-1,4-phenylenediamine + NADP(+) + aniline
Not balanced or not checked.
Compounds:
- para-(Dimethylamino)azobenzene (MNXM1371261; keggC:C03764), C14H15N3, charge 0, SMILES CN(C)C1=CC=C(/N=N/C2=CC=CC=C2)C=C1
- NADPH (MNXM738702; chebi:57783), C21H26N7O17P3, charge -4, SMILES NC(=O)C1=CN([C@@H]2O[C@H](COP(=O)([O-])OP(=O)([O-])OC[C@H]3O[C@@H](N4C=NC5=C4N=CN=C5N)[C@H](OP(=O)([O-])[O-])[C@@H]3O)[C@@H](O)[C@H]2O)C=CC1
- N,N-dimethyl-1,4-phenylenediamine (MNXM3664; chebi:15783), C8H12N2, charge 0, SMILES CN(C)C1=CC=C(N)C=C1
- NADP(+) (MNXM5; chebi:58349), C21H25N7O17P3, charge -3, SMILES NC(=O)C1=CC=C[N+]([C@@H]2O[C@H](COP(=O)([O-])OP(=O)([O-])OC[C@H]3O[C@@H](N4C=NC5=C4N=CN=C5N)[C@H](OP(=O)([O-])[O-])[C@@H]3O)[C@@H](O)[C@H]2O)=C1
- aniline (MNXM741; chebi:17296), C6H7N, charge 0, SMILES NC1=CC=CC=C1
EC numbers: 1.7.1.6 (azobenzene reductase)

The same reaction in each source database:
- ModelSEED rxn03977 (N,N-dimethyl-1,4-phenylenediamine, aniline:NADP+ oxidoreductase): NADP + Aniline + p-Amino-N,N-dimethylaniline = NADPH + 4 H+ + Methyl yellow
